MNXR104325: Selenite exchange

Reaction: selenite [side 1] = selenite [side 2]
Mass and charge balanced. Transport between compartments.

The same reaction in each source database:
- BiGG EX_slnt_e (Selenite exchange): Selenite [model boundary] = Selenite [extracellular]
- BiGG SELTt (Selenite transport via diffusion, cytosol): Selenite [cytosol] = Selenite [extracellular]
- BiGG SELTtm (Selenite transport via diffusion, mitochondria): Selenite [mitochondrion] = Selenite [cytosol]
- BiGG SLNTtex (Selenite transport via diffusion (extracellular to periplasm)): Selenite [periplasm] = Selenite [extracellular]
- Rhea 34891: selenite(in) = selenite(out)
- ModelSEED rxn32983 (Selenite transport via diffusion; TR_met281_c_x): Selenite [inside] = Selenite [outside]
- ModelSEED rxn34446 (Selenite transport via diffusion, cytosol; R_SELTt; Selenite transport via diffusion): Selenite [outside] = Selenite [inside]
- ModelSEED rxn34529 (Selenite transport via diffusion, mitochondria; R_SELTtm; Selenite transport via diffusion): Selenite [inside] = Selenite [outside]
- VMH SELNItex: selenite [extracellular] => selenite [periplasm]
